Reactions and enzymes of one metabolic pathway
1. (2S)-2-amino-4-deoxychorismate + L-glutamate = chorismate + L-glutamine
   enzyme: aminodeoxychorismate synthase (EC 2.6.1.85) [Saccharomyces cerevisiae S288C ABZ1; Escherichia coli K-12 pabA, pabB; Arabidopsis thaliana ADCS; Bacillus subtilis subsp. subtilis str. 168 pabA, pabB]; 2-amino-4-deoxychorismate synthase (EC 2.6.1.86)
   note: natural substrates
   ids: KEGG R08956; MetaCyc RXN-9028; SABIO-RK 15416; BRENDA BR48884
2. (5S,6S)-6-amino-5-[(1-carboxyethenyl)oxy]cyclohexa-1,3-diene-1-carboxylate + H2O = (5S,6S)-6-amino-5-hydroxycyclohexa-1,3-diene-1-carboxylic acid + pyruvate
   enzyme: trans-2,3-dihydro-3-hydroxyanthranilic acid synthase (EC 3.3.2.15)
   note: natural substrates
   ids: MetaCyc RXN-9030; BRENDA BR49262
3. (5S,6S)-6-amino-5-hydroxycyclohexa-1,3-diene-1-carboxyate = (1R,6S)-6-amino-5-oxocyclohex-2-ene-1-carboxylate
   enzyme: trans-2,3-dihydro-3-hydroxyanthranilate isomerase (EC 5.3.3.17)
   note: natural substrates
   ids: MetaCyc RXN-9031; BRENDA BR49351
4. 5,10-Dihydrophenazine-1,6-dicarboxylate + Oxygen <=> Phenazine-1,6-dicarboxylic acid + Hydrogen peroxide
   enzyme:  (EC SPONTANEOUS)
   note: natural substrates
   ids: MetaCyc RXN-17687
5. (1R,6R)-1,4,5,5a,6,9-Hexahydrophenazine-1,6-dicarboxylate + Oxygen <=> (1R,10aS)-1,4,10,10a-Tetrahydrophenazine-1-carboxylate + Hydrogen peroxide + CO2
   enzyme:  (EC SPONTANEOUS)
   note: natural substrates
   ids: MetaCyc RXN-17689
6. 5,10-Dihydrophenazine-1-carboxylate + Oxygen <=> Phenazine-1-carboxylate + Hydrogen peroxide
   enzyme:  (EC SPONTANEOUS)
   note: natural substrates
   ids: MetaCyc RXN-17694
7. (1R)-1,4,5,10-Tetrahydrophenazine-1-carboxylate + Oxygen <=> 5,10-Dihydrophenazine + Hydrogen peroxide + CO2
   enzyme:  (EC SPONTANEOUS)
   note: natural substrates
   ids: MetaCyc RXN-17695
8. 5,10-Dihydrophenazine + Oxygen <=> Phenazine + Hydrogen peroxide
   enzyme:  (EC SPONTANEOUS)
   note: natural substrates
   ids: MetaCyc RXN-17696
9. (1R)-1,4,5,10-tetrahydrophenazine-1-carboxylate + dioxygen = (10aS)-10,10a-dihydrophenazine-1-carboxylate + hydrogen peroxide
   enzyme: dihydrophenazinedicarboxylate synthase (EC 1.10.3.16)
   note: natural substrates
   ids: MetaCyc RXN-17693
10. 2 (1R,6S)-6-Amino-5-oxocyclohex-2-ene-1-carboxylate <=> (1R,5aS,6R)-4a-Hydroxy-1,4,4a,5,5a,6,9,10a-octahydrophenazine-1,6-dicarboxylate + H2O
   enzyme: no enzyme assigned
   note: natural substrates
   ids: MetaCyc RXN-17683
11. (1R,10aS)-1,4,10,10a-tetrahydrophenazine-1-carboxylate + O2 = (10aS)-10,10a-dihydrophenazine-1-carboxylate + H2O2
   enzyme: dihydrophenazinedicarboxylate synthase (EC 1.10.3.16)
   note: natural substrates
   ids: MetaCyc RXN-17690; BRENDA BR51795
12. (1R,10aS)-1,4,10,10a-Tetrahydrophenazine-1-carboxylate <=> (1R)-1,4,5,10-Tetrahydrophenazine-1-carboxylate
   enzyme:  (EC SPONTANEOUS)
   note: natural substrates
   ids: MetaCyc RXN-17692
13. (10aS)-10,10a-Dihydrophenazine-1-carboxylate <=> 5,10-Dihydrophenazine-1-carboxylate
   enzyme:  (EC SPONTANEOUS)
   note: natural substrates
   ids: MetaCyc RXN-17691
14. (1R,5aS,6R)-4a-Hydroxy-1,4,4a,5,5a,6,9,10a-octahydrophenazine-1,6-dicarboxylate <=> (1R,6R)-1,4,5,5a,6,9-Hexahydrophenazine-1,6-dicarboxylate + H2O
   enzyme: no enzyme assigned
   note: natural substrates
   ids: MetaCyc RXN-17684
15. (1R,6R)-1,4,5,5a,6,9-hexahydrophenazine-1,6-dicarboxylate + O2 = (1R,10aS)-1,4,10,10a-tetrahydrophenazine-1,6-dicarboxylate + H2O2
   enzyme: dihydrophenazinedicarboxylate synthase (EC 1.10.3.16)
   note: natural substrates
   ids: MetaCyc RXN-12021; BRENDA BR51793,BS436586
16. (1R,10aS)-1,4,10,10a-tetrahydrophenazine-1,6-dicarboxylate + O2 = (5aS)-5,5a-dihydrophenazine-1,6-dicarboxylate + H2O2
   enzyme: dihydrophenazinedicarboxylate synthase (EC 1.10.3.16)
   note: natural substrates
   ids: MetaCyc RXN-17685; BRENDA BR51794
17. (5aS)-5,5a-Dihydrophenazine-1,6-dicarboxylate <=> 5,10-Dihydrophenazine-1,6-dicarboxylate
   enzyme:  (EC SPONTANEOUS)
   note: natural substrates
   ids: MetaCyc RXN-12020
Gene names in square brackets are Swiss-Prot proteins with that EC number.

Pathway: phenazine-1-carboxylate biosynthesis (MetaCyc pathway; reactions matched in BKMS-react)